RHEA:56224: beta-1,3-galactosyl-O-glycosyl-glycoprotein beta-1,3-N-acetylglucosaminyltransferase

Enzyme classification: EC 2.4.1.146, beta-1,3-galactosyl-O-glycosyl-glycoprotein beta-1,3-N-acetylglucosaminyltransferase
Equation: a 3-O-{beta-D-galactosyl-(1->3)-[N-acetyl-beta-D-glucosaminyl-(1->6)]-N-acetyl-alpha-D-galactosaminyl}-L-threonyl-[protein] + UDP-N-acetyl-alpha-D-glucosamine = 3-O-{beta-D-GlcNAc-(1->3)-beta-D-Gal-(1->3)-[beta-D-GlcNAc-(1->6)]-alpha-D-GalNAc}-L-threonyl-[protein] + UDP + H(+)
Participants:
- a 3-O-{beta-D-galactosyl-(1->3)-[N-acetyl-beta-D-glucosaminyl-(1->6)]-N-acetyl-alpha-D-galactosaminyl}-L-threonyl-[protein]: GENERIC:14420; reactive part O(3)-{beta-D-galactosyl-(1->3)-[N-acetyl-beta-D-glucosaminyl-(1->6)]-N-acetyl-alpha-D-galactosaminyl}-L-threonine residue (CHEBI:139607)
- UDP-N-acetyl-alpha-D-glucosamine [UDP-N-acetyl-α-D-glucosamine(2−)]: CHEBI:57705; formula C17H25N3O17P2, charge -2; SMILES CC(=O)N[C@H]1[C@@H](OP(=O)([O-])OP(=O)([O-])OC[C@H]2O[C@@H](n3ccc(=O)[nH]c3=O)[C@H](O)[C@@H]2O)O[C@H](CO)[C@@H](O)[C@@H]1O
- 3-O-{beta-D-GlcNAc-(1->3)-beta-D-Gal-(1->3)-[beta-D-GlcNAc-(1->6)]-alpha-D-GalNAc}-L-threonyl-[protein]: GENERIC:14422; reactive part O(3)-{N-acetyl-beta-D-glucosaminyl-(1->3)-beta-D-galactosyl-(1->3)-[N-acetyl-beta-D-glucosaminyl-(1->6)]-N-acetyl-alpha-D-galactosaminyl}-L-threonine residue (CHEBI:139612)
- UDP [UDP(3−)]: CHEBI:58223; formula C9H11N2O12P2, charge -3; SMILES O=c1ccn([C@@H]2O[C@H](COP(=O)([O-])OP(=O)([O-])[O-])[C@@H](O)[C@H]2O)c(=O)[nH]1
- H(+) [hydron]: CHEBI:15378; formula H, charge 1; SMILES [H+]
Reaction SMILES (left to right): *N[C@H](C(*)=O)[C@@H](C)O[C@H]1O[C@H](CO[C@]2([H])O[C@H](CO)[C@@H](O)[C@H](O)[C@H]2NC(C)=O)[C@H](O)[C@H](O[C@@H]2O[C@H](CO)[C@H](O)[C@H](O)[C@H]2O)[C@H]1NC(C)=O.CC(=O)N[C@H]1[C@@H](OP(=O)([O-])OP(=O)([O-])OC[C@H]2O[C@@H](N3C=CC(=O)NC3=O)[C@H](O)[C@@H]2O)O[C@H](CO)[C@@H](O)[C@@H]1O>>*N[C@H](C(*)=O)[C@@H](C)O[C@H]1O[C@H](CO[C@]2([H])O[C@H](CO)[C@@H](O)[C@H](O)[C@H]2NC(C)=O)[C@H](O)[C@H](O[C@@H]2O[C@H](CO)[C@H](O[C@@H]3O[C@H](CO)[C@@H](O)[C@H](O)[C@H]3NC(C)=O)[C@H](O)[C@H]2O)[C@H]1NC(C)=O.O=C1C=CN([C@@H]2O[C@H](COP(=O)([O-])OP(=O)([O-])[O-])[C@@H](O)[C@H]2O)C(=O)N1.[H+]
Status: approved, chemically balanced.
Cross-references: MetaCyc 2.4.1.146-RXN; KEGG R04636; KEGG R05901

Enzymes curated in Swiss-Prot (2 proteins, 2 organisms):
- Homo sapiens (Human): B3GNT3, N-acetyllactosaminide beta-1,3-N-acetylglucosaminyltransferase 3 (Q9Y2A9; experimental; PMID:11439191)
- Mus musculus (Mouse): B3gnt3, N-acetyllactosaminide beta-1,3-N-acetylglucosaminyltransferase 3 (Q5JCS9; by similarity)

Literature: PMID:11042166, PMID:6226356, PMID:11439191
